Dacarbazine and PLX4032 cross-resistance emerges via distinct MAPK-dependent and -independent pathway activation
Induced cross-resistance of BRAFV600E melanoma cells to standard chemotherapeutic dacarbazine after chronic PLX4032 treatment. Sarah Erdmann, et al. Sci Rep. 2019;9:30. PMC6328535, F6

Dacarbazine and PLX4032 cross-resistance emerges via distinct MAPK-dependent and -independent pathway activation. Canonical and oncogenic MAPK and PI3K/AKT/mTOR signalling in (A) parental, sensitive BRAFV600E melanoma cells, (B) dacarbazine-resistant BRAFV600E melanoma cells that show cross-resistance to vemurafenib (PLX4032) and (C) PLX4032-resistant BRAFV600E melanoma cells that have cross-resistance to dacarbazine. BRAFV600E affected, hyperactivated kinases are marked in red, dacarbazine- and PLX4032-affected molecular targets of resistance emergence are marked in green and blue, respectively. GPCR = G-protein-coupled receptor, RTK = receptor tyrosine kinase, GFs = growth factors.

Candidate Homo sapiens genes, from OCR of the figure and alias matching: NRAS, BRAF, MTOR, PDGFRA
